Compound: 3-Phosphinomethylmalate
KEGG compound C21372
Also called: 3-(Hydrohydroxyphosphorylmethyl)malate

Properties
Formula: C5H9O7P
Exact mass: 212.0086
Mol weight: 212.09

Reactions
3-Phosphinomethylmalate <=> Deamino-alpha-keto-demethylphosphinothricin (R08888)
2-Phosphinomethylmalate <=> 3-Phosphinomethylmalate (R11408, EC 4.2.1.166)

Pathways
Phosphonate and phosphinate metabolism (map00440)
Biosynthesis of secondary metabolites (map01110)

Cross-references
PubChem: 319902602
